# References for The NEAT-domain containing methaemoglobin heme sequestration (N-MHS) Family (TC 8.A.43)

Agosto, M.A. and T.G. Wensel. (2020). LRRTM4 is a member of the transsynaptic complex between rod photoreceptors and bipolar cells. J Comp Neurol. [Epub: Ahead of Print]
Bhouri, M., W. Morishita, P. Temkin, D. Goswami, H. Kawabe, N. Brose, T.C. Südhof, A.M. Craig, T.J. Siddiqui, and R. Malenka. (2018). Deletion of in adult mice impairs basal AMPA receptor transmission and LTP in hippocampal CA1 pyramidal neurons. Proc. Natl. Acad. Sci. USA 115: E5382-E5389.
Bishop, H.I., M.M. Cobb, M. Kirmiz, L.K. Parajuli, D. Mandikian, A.M. Philp, M. Melnik, J. Kuja-Panula, H. Rauvala, R. Shigemoto, K.D. Murray, and J.S. Trimmer. (2018). Kv2 Ion Channels Determine the Expression and Localization of the Associated AMIGO-1 Cell Adhesion Molecule in Adult Brain Neuron.s. Front Mol Neurosci 11: 1.
Cai, K., X. Zhang, and X.C. Bai. (2022). Cryo-electron Microscopic Analysis of Single-Pass Transmembrane Receptors. Chem Rev. [Epub: Ahead of Print]
Costa Mendonça-Natividade, F., C. Duque Lopes, R. Ricci-Azevedo, A. Sardinha-Silva, C. Figueiredo Pinzan, A.C. Paiva Alegre-Maller, L. L Nohara, A. B Carneiro, A. Panunto-Castelo, I. C Almeida, and M.C. Roque-Barreira. (2019). Receptor Heterodimerization and Co-Receptor Engagement in TLR2 Activation Induced by MIC1 and MIC4 from. Int J Mol Sci 20:.
Dudem, S., R.J. Large, S. Kulkarni, H. McClafferty, I.G. Tikhonova, G.P. Sergeant, K.D. Thornbury, M.J. Shipston, B.A. Perrino, and M.A. Hollywood. (2020). LINGO1 is a regulatory subunit of large conductance, Ca-activated potassium channels. Proc. Natl. Acad. Sci. USA. [Epub: Ahead of Print]
Ellis-Guardiola, K., B.J. Mahoney, and R.T. Clubb. (2020). NEAr Transporter (NEAT) Domains: Unique Surface Displayed Heme Chaperones That Enable Gram-Positive Bacteria to Capture Heme-Iron From Hemoglobin. Front Microbiol 11: 607679.
Estruch, M., C. Bancells, L. Beloki, J.L. Sanchez-Quesada, J. Ordóñez-Llanos, and S. Benitez. (2013). CD14 and TLR4 mediate cytokine release promoted by electronegative LDL in monocytes. Atherosclerosis 229: 356-362.
Gao, G., F. Deeb, J.M. Mercurio, A. Parfenova, P.A. Smith, and K.L. Bennett. (2012). PAN-1, a P-granule component important for C. elegans fertility, has dual roles in the germline and soma. Dev Biol 364: 202-213.
Ghiglione, C., L. Amundadottir, M. Andresdottir, D. Bilder, J.A. Diamonti, S. Noselli, N. Perrimon, and K.L. Carraway III. (2003). Mechanism of inhibition of the Drosophila and mammalian EGF receptors by the transmembrane protein Kekkon 1. Development 130: 4483-4493.
Gissendanner, C.R. and T.D. Kelley. (2013). The C. elegans gene pan-1 encodes novel transmembrane and cytoplasmic leucine-rich repeat proteins and promotes molting and the larva to adult transition. BMC Dev Biol 13: 21.
Guo, D., C. Holmlund, R. Henriksson, and H. Hedman. (2004). The LRIG gene family has three vertebrate paralogs widely expressed in human and mouse tissues and a homolog in Ascidiacea. Genomics 84: 157-165.
Gur, G., C. Rubin, M. Katz, I. Amit, A. Citri, J. Nilsson, N. Amariglio, R. Henriksson, G. Rechavi, H. Hedman, R. Wides, and Y. Yarden. (2004). LRIG1 restricts growth factor signaling by enhancing receptor ubiquitylation and degradation. EMBO. J. 23: 3270-3281.
Haynes, L.P., A.V. Tepikin, and R.D. Burgoyne. (2004). Calcium-binding protein 1 is an inhibitor of agonist-evoked, inositol 1,4,5-trisphosphate-mediated calcium signaling. J. Biol. Chem. 279: 547-555.
Haziot, A., E. Ferrero, F. Köntgen, N. Hijiya, S. Yamamoto, J. Silver, C.L. Stewart, and S.M. Goyert. (1996). Resistance to endotoxin shock and reduced dissemination of gram-negative bacteria in CD14-deficient mice. Immunity 4: 407-414.
Holm, J.E.J., S.G. Soares, M.F. Symmons, A.S. Huddin, M.C. Moncrieffe, and N.J. Gay. (2023). Anterograde trafficking of Toll-like receptors requires the cargo sorting adaptors TMED-2 and 7. Traffic. [Epub: Ahead of Print]
Huai, W., H. Song, L. Wang, B. Li, J. Zhao, L. Han, C. Gao, G. Jiang, L. Zhang, and W. Zhao. (2015). Phosphatase PTPN4 preferentially inhibits TRIF-dependent TLR4 pathway by dephosphorylating TRAM. J Immunol 194: 4458-4465.
Hwang, H.J., D. Kang, J.R. Kim, J.H. Choi, J.K. Ryu, A.B. Herman, Y.G. Ko, H.J. Park, M. Gorospe, and J.S. Lee. (2024). FLRT2 prevents endothelial cell senescence and vascular aging by regulating the ITGB4/mTORC2/p53 signaling pathway. JCI Insight 9:.
Jin, M.S., S.E. Kim, J.Y. Heo, M.E. Lee, H.M. Kim, S.G. Paik, H. Lee, and J.O. Lee. (2007). Crystal structure of the TLR1-TLR2 heterodimer induced by binding of a tri-acylated lipopeptide. Cell 130: 1071-1082.
Kallure, G.S., K. Pal, Y. Zhou, C.J. Lingle, and S. Chowdhury. (2023). High-resolution structures illuminate key principles underlying voltage and LRRC26 regulation of Slo1 channels. bioRxiv.
Kelley, S.L., T. Lukk, S.K. Nair, and R.I. Tapping. (2013). The crystal structure of human soluble CD14 reveals a bent solenoid with a hydrophobic amino-terminal pocket. J Immunol 190: 1304-1311.
Kinoshita-Kawada, M., J. Tang, R. Xiao, S. Kaneko, J.K. Foskett, and M.X. Zhu. (2005). Inhibition of TRPC5 channels by Ca2+-binding protein 1 in Xenopus oocytes. Pflugers Arch 450: 345-354.
Lancioni, C.L., Q. Li, J.J. Thomas, X. Ding, B. Thiel, M.G. Drage, N.D. Pecora, A.G. Ziady, S. Shank, C.V. Harding, W.H. Boom, and R.E. Rojas. (2011). Mycobacterium tuberculosis lipoproteins directly regulate human memory CD4(+) T cell activation via Toll-like receptors 1 and 2. Infect. Immun. 79: 663-673.
Lee, A., R.E. Westenbroek, F. Haeseleer, K. Palczewski, T. Scheuer, and W.A. Catterall. (2002). Differential modulation of Ca(v)2.1 channels by calmodulin and Ca2+-binding protein 1. Nat Neurosci 5: 210-217.
Li, Q., X. Guan, K. Yen, J. Zhang, and J. Yan. (2016). The single transmembrane segment determines the modulatory function of the BK channel auxiliary γ subunit. J Gen Physiol 147: 337-351.
Libé-Philippot, B., A. Lejeune, K. Wierda, N. Louros, E. Erkol, I. Vlaeminck, S. Beckers, V. Gaspariunaite, A. Bilheu, K. Konstantoulea, H. Nyitrai, M. De Vleeschouwer, K.M. Vennekens, N. Vidal, T.W. Bird, D.C. Soto, T. Jaspers, M. Dewilde, M.Y. Dennis, F. Rousseau, D. Comoletti, J. Schymkowitz, T. Theys, J. de Wit, and P. Vanderhaeghen. (2023). LRRC37B is a human modifier of voltage-gated sodium channels and axon excitability in cortical neurons. Cell 186: 5766-5783.e25.
Lu, Y.C., O.V. Nazarko, R. Sando, 3rd, G.S. Salzman, N.S. Li, T.C. Südhof, and D. Araç. (2015). Structural Basis of Latrophilin-FLRT-UNC5 Interaction in Cell Adhesion. Structure 23: 1678-1691.
Mao, F., B. Wang, Q. Xiao, F. Cheng, T. Lei, and D. Guo. (2017). LRIG proteins in glioma: Functional roles, molecular mechanisms, and potential clinical implications. J Neurol Sci 383: 56-60.
McGettrick, A.F. and L.A. O''Neill. (2004). The expanding family of MyD88-like adaptors in Toll-like receptor signal transduction. Mol Immunol 41: 577-582.
Medzhitov, R., P. Preston-Hurlburt, and C.A. Janeway, Jr. (1997). A human homologue of the Drosophila Toll protein signals activation of adaptive immunity. Nature 388: 394-397.
Nagpal, K., T.S. Plantinga, J. Wong, B.G. Monks, N.J. Gay, M.G. Netea, K.A. Fitzgerald, and D.T. Golenbock. (2009). A TIR domain variant of MyD88 adapter-like (Mal)/TIRAP results in loss of MyD88 binding and reduced TLR2/TLR4 signaling. J. Biol. Chem. 284: 25742-25748.
Ouattara, M., A. Pennati, D.J. Devlin, Y.S. Huang, G. Gadda, and Z. Eichenbaum. (2013). Kinetics of heme transfer by the Shr NEAT domains of Group A Streptococcus. Arch Biochem Biophys 538: 71-79.
Ouattara, M., E.B. Cunha, X. Li, Y.S. Huang, D. Dixon, and Z. Eichenbaum. (2010). Shr of group A streptococcus is a new type of composite NEAT protein involved in sequestering haem from methaemoglobin. Mol. Microbiol. 78: 739-756.
Phelps, C.C., S. Vadia, E. Arnett, Y. Tan, X. Zhang, S. Pathak-Sharma, M.A. Gavrilin, and S. Seveau. (2018). Relative Roles of Listeriolysin O, InlA, and InlB in Listeria monocytogenes Uptake by Host Cells. Infect. Immun. 86:.
Quirino, M.G., L.C. Macedo, K.B.B. Pagnano, S. Pagliarini-E-Silva, A.M. Sell, and J.E.L. Visentainer. (2021). Toll-like receptor gene polymorphisms in patients with myeloproliferative neoplasms. Mol Biol Rep 48: 4995-5001.
Siri-Angkul, N. and T.J. Kamp. (2024). Cardiac L-type calcium channel regulation by Leucine-Rich Repeat-Containing Protein 10. Channels (Austin) 18: 2355121.
Swierkowska, J., J.A. Karolak, T. Gambin, M. Rydzanicz, A. Frajdenberg, M. Mrugacz, M. Podfigurna-Musielak, P. Stankiewicz, J.R. Lupski, and M. Gajecka. (2021). Variants in FLRT3 and SLC35E2B identified using exome sequencing in seven high myopia families from Central Europe. Adv Med Sci 66: 192-198.
Triantafilou, M., F.G. Gamper, R.M. Haston, M.A. Mouratis, S. Morath, T. Hartung, and K. Triantafilou. (2006). Membrane sorting of toll-like receptor (TLR)-2/6 and TLR2/1 heterodimers at the cell surface determines heterotypic associations with CD36 and intracellular targeting. J. Biol. Chem. 281: 31002-31011.
Vidya, M.K., V.G. Kumar, V. Sejian, M. Bagath, G. Krishnan, and R. Bhatta. (2017). Toll-like receptors: Significance, ligands, signaling pathways, and functions in mammals. Int Rev Immunol 1-17. [Epub: Ahead of Print]
Wang, Y., Y. Liu, M. Zhang, L. Lv, X. Zhang, P. Zhang, and Y. Zhou. (2018). LRRC15 promotes osteogenic differentiation of mesenchymal stem cells by modulating p65 cytoplasmic/nuclear translocation. Stem Cell Res Ther 9: 65.
Xia, S.L., M. Li, B. Chen, C. Wang, Y.H. Yan, M.Q. Dong, and Y.B. Qi. (2021). The LRR-TM protein PAN-1 interacts with MYRF to promote its nuclear translocation in synaptic remodeling. Elife 10:.
Xiong, L.L., L.L. Xue, Y.J. Chen, R.L. Du, Q. Wang, S. Wen, L. Zhou, T. Liu, T.H. Wang, and C.Y. Yu. (2021). Proteomics Study on the Cerebrospinal Fluid of Patients with Encephalitis. ACS Omega 6: 16288-16296.
Yan, J. and R.W. Aldrich. (2010). LRRC26 auxiliary protein allows BK channel activation at resting voltage without calcium. Nature 466: 513-516.
Yan, J. and R.W. Aldrich. (2012). BK potassium channel modulation by leucine-rich repeat-containing proteins. Proc. Natl. Acad. Sci. USA 109: 7917-7922.
Zhao, G.N., P. Zhang, J. Gong, X.J. Zhang, P.X. Wang, M. Yin, Z. Jiang, L.J. Shen, Y.X. Ji, J. Tong, Y. Wang, Q.F. Wei, Y. Wang, X.Y. Zhu, X. Zhang, J. Fang, Q. Xie, Z.G. She, Z. Wang, Z. Huang, and H. Li. (2017). Tmbim1 is a multivesicular body regulator that protects against non-alcoholic fatty liver disease in mice and monkeys by targeting the lysosomal degradation of Tlr4. Nat. Med. 23: 742-752.
Zhao, Z., S. Liu, C. Wu, Q. Wang, Y. Zhang, B. Wang, L. Wang, R. Sun, M. Guo, and W. Ji. (2023). Bioinformatics characteristics and expression analysis of TLR3 and its adaptor protein TRIF in largemouth bass (Micropterus salmoides) upon Flavobacterium columnare infection. Gene 872: 147450.
Zhou, H., K. Yu, K.L. McCoy, and A. Lee. (2005). Molecular mechanism for divergent regulation of Cav1.2 Ca2+ channels by calmodulin and Ca2+-binding protein-1. J. Biol. Chem. 280: 29612-29619.
Zhou, H., S.A. Kim, E.A. Kirk, A.L. Tippens, H. Sun, F. Haeseleer, and A. Lee. (2004). Ca2+-binding protein-1 facilitates and forms a postsynaptic complex with Cav1.2 (L-type) Ca2+ channels. J. Neurosci. 24: 4698-4708.